ARF6
Type: protein
Organism: Homo sapiens
Identifier: P62330
Protein name: ADP-ribosylation factor 6

Curated causal relations that act on it:
ASAP2 (Arf-GAP with SH3 domain, ANK repeat and PH domain-containing protein 2) up-regulates the activity of ARF6 as a GTPase-activating protein.
  Evidence (PMID 10022920; in vitro): Pap is a multidomain protein composed of an N-terminal alpha-helical region with a coiled-coil motif, followed by a pleckstrin homology domain, an Arf-GAP domain, an ankyrin homology region, a proline-rich region, and a C-terminal SH3 domain. In addition, in vitro recombinant Pap exhibits strong GTPase-activating protein (GAP) activity towards the small GTPases Arf1 and Arf5 and weak activity towards Arf6. Pap protein exhibits Arf GAP activity in vitro.

CYTH2 (Cytohesin-2) up-regulates the activity of ARF6 as a guanine nucleotide exchange factor.
  Evidence (PMID 14565977; Rattus norvegicus, pyramidal neuron): Effects of ARNO upon Axonogenesis Are Mediated by Downstream Activation of ARF6. ARNO/ARF6 signaling pathways that could modulate actin reorganization in the axonal growth cone. ARNO stimulates GTP exchange on ARF6, thereby increasing the amount of active ARF6.

GIT1 (ARF GTPase-activating protein GIT1) up-regulates the activity of ARF6 as a guanine nucleotide exchange factor.
  Evidence (PMID 39000072; Homo sapiens): Activated RAC1 interacts with GIT1, a GAP protein of ARF6, and causes the inactivation of ARF6 [78]. As ARF6 plays a role in the promotion of the recycling of macropinosomes to the plasma membrane, the inactivation of ARF6 by RAC1 reduces the recycling of macropinosomes.

IQSEC2 (IQ motif and SEC7 domain-containing protein 2) up-regulates the activity of ARF6 as a guanine nucleotide exchange factor.
  Evidence (PMID 18164504; Mus musculus, brain): Here, we characterized IQ-ArfGEF/BRAG1, a guanine nucleotide exchange factor (GEF) for Arf6, in the mouse brain. In vivo Arf pull down assay demonstrated that IQ-ArfGEF/BRAG1 activated Arf6 more potently than Arf1.IQ-ArfGEF/BRAG1 is a guanine nucleotide exchange factor for Arf6 that interacts with PSD-95 at postsynaptic density of excitatory synapses. Taken together, IQ-ArfGEF/BRAG1 forms a postsynaptic protein complex containing PSD-95 and NMDA receptors at excitatory synapses, where it may function as a GEF for Arf6.

USP6 (Ubiquitin carboxyl-terminal hydrolase 6) up-regulates ARF6 by relocalization.
  Evidence (PMID 15509780; Homo sapiens): Here we show that tre17 (also called tre-2 and usp6), a founding member of the tbc family, targets the arf family gtpase arf6, which regulates plasma membrane-endosome trafficking. Surprisingly, tre17 does not function as a gap for arf6 but rather promotes its activation in vivo. Forced expression of tre17 promotes the localization of arf6 to the plasma membrane, leading to arf6 activation, presumably due to facilitated access to membrane-associated guanine nucleotide exchange factors (gefs).

Cullin 1-RBX1-Skp1 (complex: RBX1, SKP1, CUL1) destabilizes ARF6.
  Evidence (PMID 18094045; Chlorocebus aethiops, COS-7 cell): Fbx8 Is a Component of the SCF Complex and Mediates Ubiquitination of Arf6. We first examined whether Fbx8 makes a complex with Cul1, through its binding to Skp1. We expressed GST-tagged Fbx8 together with FLAG-tagged Skp1 and Myc-tagged Cul1 in Cos-7 cells and found that Myc-Cul1 is coprecipitated with GST-Fbx8 in the presence of FLAG-Skp1 (Figure 1A).

FBXO8 (F-box only protein 8) destabilizes ARF6 by binding.
  Evidence (PMID 18094045; Chlorocebus aethiops, COS-7 cell): Fbx8 Is a Component of the SCF Complex and Mediates Ubiquitination of Arf6. We first examined whether Fbx8 makes a complex with Cul1, through its binding to Skp1. We expressed GST-tagged Fbx8 together with FLAG-tagged Skp1 and Myc-tagged Cul1 in Cos-7 cells and found that Myc-Cul1 is coprecipitated with GST-Fbx8 in the presence of FLAG-Skp1 (Figure 1A).